Curated chemical-gene interactions, Comparative Toxicogenomics Database
Organism: Oryctolagus cuniculus

Interactions in context:
- ACOX1 protein results in decreased activity of the compound (PMID 16153789)

Compound: dinotefuran (MeSH C465368)
